rRNA processing in the mitochondrion

Organism: Homo sapiens
Source: Reactome R-HSA-8868766; GO: rRNA processing (GO:0006364)

Mitochondrial ribosomes contain 16S rRNA (large subunit) and 12S rRNA (small subunit) that are encoded in the mitochondrial genome and produced by processing of a long H strand transcript (reviewed in Van Haute et al. 2015). Enzymes encoded in the nucleus and acting in the mitochondrial matrix modify 5 nucleotides in the 12S RNA and 4 nucleotides in the 16S rRNA (reviewed in Van Haute et al. 2015).
PMID: 26016801

Parent pathway: rRNA processing
Child pathways:
- rRNA modification in the mitochondrion

Steps:

Step 1: Mitochondrial RNase P (mtRNase P) cleaves the 5' ends of pre-tRNAs and ELAC2 (RNase Z) cleaves the 3' ends of pre-tRNAs in the H strand transcript
H strand transcript => pre-MT-TL1 (RNA) + MT-CO1 mRNA + MT-ND4 mRNA + pre-MT-TI (RNA) + MT-RNR1 (RNA) + pre-MT-TV (RNA) + MT-ATP6 mRNA + MT-ND2 mRNA + pre-MT-TM (RNA) + pre-MT-TD (RNA) + pre-MT-TF (RNA) + pre-MT-TT (RNA) + pre-MT-TR (RNA) + MT-CO2 mRNA + MT-CO3 mRNA + MT-ND3 mRNA + MT-RNR2 (RNA) + MT-ND5 mRNA + pre-MT-TG (RNA) + pre-MT-TW (RNA) + pre-MT-TH (RNA) + MT-ND4L mRNA + pre-MT-TK (RNA) + MT-ND1 mRNA + pre-MT-TL2 (RNA) + MT-ATP8 mRNA + MT-CYB mRNA + pre-MT-TS2 (RNA)
Takes place in: mitochondrial matrix
Catalyst: ELAC2, tRNA-specific ribonuclease activity
Activated by: mtRNase P
RNase P, ELAC2, and additional unknown nucleases cleave H strand transcripts to release the various tRNAs, rRNAs, and mRNAs contained in the long polycistronic transcripts.
Mitochondrial RNase P, comprising 3 protein subunits and no RNA moiety (Holzmann et al. 2008), endonucleolytically cleaves polycistronic mitochondrial transcripts at the 5' ends of the tRNA sequences (Sanchez et al. 2011, Howard et al. 2012, Vilardo et al. 2012, Li et al. 2015, Reinhard et al. 2015, Vilardo and Rossmanith 2015). A subcomplex of RNase P also functions as a tRNA methyltransferase and the SDR5C1 subunit is an amino acid and fatty acid dehydrogenase. Mutations in the SDR5C1 subunit of RNase P cause HSD10 disease, which is characterized by progressive neurodegeneration and cardiomyopathy (Vilardo and Rossmanith 2015)
ELAC2 cleaves polycistronic mitochondrial transcripts at the 3' ends of the tRNA sequences (Brzezniak et al. 2011, Sanchez et al. 2011). Different isoforms of ELAC2 are present in the nucleus and mitochondria (Rossmanith 2011). Mutations in ELAC2 cause cardiac hypertrophy (Haack et al. 2013) and disorders of oxidative phosphorylation (reviewed in Van Haute et al. 2015).
Unknown nucleases also cleave the H strand transcript at sites 5' to MT-CO3, 5' to MT-CO1, and 5' to MT-CYB (reviewed in Van Haute et al. 2015).
Where:
  mtRNase P = complex of KIAA0391 (PRORP), TRMT10C, HSD17B10
PMID: 25928769, 23849775, 21593607, 25953853, 26016801, 18984158, 22336717, 25925575, 22991464, 21857155, 21559454, 23042678
Follows, from another pathway: Association of mTERF with the termination sequence (in Mitochondrial transcription termination)
Leads on, in another pathway, to: TRMT61B methylates adenosine-185 of MT-CO2 mRNA (in Mitochondrial mRNA modification); TRMT61B methylates adenosine-616 and adenosine-617 of MT-CYB mRNA (in Mitochondrial mRNA modification); TRMT61B methylates adenosine-333, adenosine-458, and adenosine-707 of MT-CO3 mRNA (in Mitochondrial mRNA modification); MTPAP polyadenylates mitochondrial mRNA (in Mitochondrial mRNA modification); RPUSD3,TRUB2 pseudouridylates MT-CO1,MT-CO3 mRNA (in Mitochondrial mRNA modification); TRMT61B methylates adenosine-371 of MT-ND1 mRNA (in Mitochondrial mRNA modification); TRMT61B methylates adenosine-252 of MT-ND4L mRNA (in Mitochondrial mRNA modification); RPUSD4 in the mitochondrial pseudouridylation module transforms uridine-1397 to pseudouridine-1397 in mitochondrial 16S rRNA (in rRNA modification in the mitochondrion); TRMT61B methylates adenosine-1472 of MT-CO1 mRNA (in Mitochondrial mRNA modification)

Members (sub-pathways included) (45): ELAC2, FASTKD2, HSD17B10, MRM1, MRM2, MRM3, MT-ATP6, MT-ATP8, MT-CO1, MT-CO2, MT-CO3, MT-CYB, MT-ND1, MT-ND2, MT-ND3, MT-ND4, MT-ND4L, MT-ND5, MT-RNR1, MT-RNR2, MT-TD, MT-TF, MT-TG, MT-TH, MT-TI, MT-TK, MT-TL1, MT-TL2, MT-TM, MT-TR, MT-TS2, MT-TT, MT-TV, MT-TW, MTERF3, MTERF4, NGRN, NSUN4, PRORP, RCC1L, RPUSD3, RPUSD4, TFB1M, TRMT10C, TRUB2